PLCG2 mutation
KEGG variant 5336v1, Homo sapiens
Type: Gain of function
Gene: PLCG2  phospholipase C gamma 2

Variations
- mutations; OmimVar: 600220

Networks
- TCR/BCR signaling (nt06537)

Diseases
- Autoinflammation and PLCG2-associated antibody deficiency and immune dysregulation (H01743)
- Familial cold autoinflammatory syndrome (H02159)

References
- Jackson JT et al. The role of PLCgamma2 in immunological disorders, cancer, and neurodegeneration. J Biol Chem 297:100905 (2021) doi:10.1016/j.jbc.2021.100905
- Kutukculer N et al. Four diseases, PLAID, APLAID, FCAS3 and CVID and one gene (PHOSPHOLIPASE C, GAMMA-2; PLCG2): Striking clinical phenotypic overlap and difference. Clin Case Rep 9:2023-2031 (2021) doi:10.1002/ccr3.3934
